MNXR196026: (E)-cinnamoyl-CoA:(R)-phenyllactate CoA-transferase

Reaction: (E)-cinnamate + (R)-3-phenyllactoyl-CoA = (E)-Cinnamoyl-CoA + (R)-3-phenyllactate
Not balanced or not checked.
Compounds:
- (E)-cinnamate (MNXM1371727; chebi:15669), C9H7O2, charge -1, SMILES O=C([O-])/C=C/C1=CC=CC=C1
- (R)-3-phenyllactoyl-CoA (MNXM3766; chebi:57254), C30H40N7O18P3S, charge -4, SMILES CC(C)(COP(=O)([O-])OP(=O)([O-])OC[C@H]1O[C@@H](N2C=NC3=C2N=CN=C3N)[C@H](O)[C@@H]1OP(=O)([O-])[O-])[C@@H](O)C(=O)NCCC(=O)NCCSC(=O)[C@H](O)CC1=CC=CC=C1
- (E)-Cinnamoyl-CoA (MNXM1372623; seedM:cpd14972)
- (R)-3-phenyllactate (MNXM726662; chebi:11009), C9H9O3, charge -1, SMILES O=C([O-])[C@H](O)CC1=CC=CC=C1
EC numbers: 2.8.3.17 (3-(aryl)acryloyl-CoA:(R)-3-(aryl)lactate CoA-transferase)

The same reaction in each source database:
- ModelSEED rxn07603 ((E)-cinnamoyl-CoA:(R)-phenyllactate CoA-transferase; R07796): PLCT + (E)-Cinnamoyl-CoA = H+ + (E)-Cinnamate + (R)-Phenyllactyl-CoA
